Text mining of the figure suggests these Homo sapiens genes: ADAM10, MYC, NFKB2, ERO1A, BAX

Caption: Notch 1 signaling pathway and proposed mechanism of action of CJ. Notch is synthesized in the ER as pre-Notch. After the maturation process, Notch1 is transported by vesicle trafficking to the plasma membrane where it is activated, releasing NICD. HD-domain mutations induce a ligand-independent activation of Notch1. NICD translocates to the nucleus to promote transcription of target genes such as MYC, HES1, IL2R, NFKB2, BCL-2, and NOTCH1 itself. NICD also activates NF-κB. Thus, modulation of the cell cycle, differentiation, and inhibition of apoptosis takes place in a cooperative mechanism when Notch1 and NF-κB are involved in T-ALL. CJ-induced SERCA pump inhibition induces calcium release through the IP3R, which is buffered by mitochondria through the mCU channel, inducing a mitochondrial calcium overload followed by an induction of oxidative stress. This ER stress impairs signaling of the oncogenic mutant Notch1 and activates the intrinsic apoptotic pathway and finally cell death of T-ALL cells. Notably, a combination of SERCA pump and NF-κB inhibition shows synergistic effects in cell death
Paper: The clerodane diterpene casearin J induces apoptosis of T-ALL cells through SERCA inhibition, oxidative stress, and interference with Notch1 signaling. C De Ford, et al. Cell Death Dis. 2016 Jan;7(1):e2070. PMC4816186, F6
Pathway figure: Notch 1 signaling pathway and proposed mechanism of action of CJ
